FBXO33 (F-box protein 33)
Signalling relations curated in SPIKE. Organism: Homo sapiens.

Interacts with: C1QBP (IP) [PMID 16797541]; HSP90AB1 (IP) [PMID 16797541]; HSPA9 (IP) [PMID 16797541]; DDX3X (IP) [PMID 16797541]; YBX1 (IP) [PMID 16797541]; CUL1 (IP) [PMID 16797541]; SKP1 (IP) [PMID 16797541]; RBX1 (IP) [PMID 16797541]; IPO5 (IP) [PMID 16797541]